EC 3.2.1.17: lysozyme (BRENDA) (part 4 of 14)

Substrates and products (continued):
- NodRm-V(S) + H2O -> NodRm-II + NodRm-III; Medicago sativa [Minic 1998]
- p-nitrophenyl-GlcNAcbeta(1-4)GlcNAcbeta(1-4)GlcNAcbeta(1-4)GlcNAcbeta(1-4)GlcNAcbeta + H2O -> ?; Homo sapiens [Xiong 2008]
- p-nitrophenyl-N,N',N'',N''',N''''-pentaacetylchitopentaose + H2O -> ?; Saxidomus purpurata, Liolophura japonica, Omphalius pfeifferi, Monodonta labio [Miyauchi 2006, Miyauchi 2007]
- peptidoglycan + H2O -> (not stated); Gallus gallus [Oliveira Silva 2015]
- peptidoglycan + H2O -> ? (AcmB is an N-acetylglucosaminidase autolysin, three-domain modular structure, hydrolyzes peptidoglycans of several Gram-positive bacteria including Lactococcus lactis, AcmB hydrolyzes the peptidoglycan bonds in Bacillus subtilis HR vegetative cells between N-acetylglucosamine and N-acetylmuramic acid thus being an N-acetylglucosaminidase); Lactococcus lactis [Huard 2003]
- peptidoglycan + H2O -> ? (LysgaY lysed over 20 heated Gram-positive bacterial species as the substrates, including lactobacilli, lactococci, enterococci, micrococci, and staphylococci); Lactobacillus phage phigaY [Sugahara 2007]
- peptidoglycan + H2O -> ? (Micrococcus lysodeikticus cells); Gallus gallus, Saxidomus purpurata, Liolophura japonica, Omphalius pfeifferi, Monodonta labio, Bacillus sp. (in: Bacteria), Homo sapiens [Manas 2006, Miyauchi 2006, Miyauchi 2007, Yan 2008, Yaghoubi 2007, Chhabra 2007, Altintas 2007, Tsuchiya 2007]
- peptidoglycan + H2O -> ? (cell wall of Micrococcus luteus. Tyr34, Tyr45, Pro47, Pro102, and Asn114 are the amino acids contributing to the substrate binding); Chelonia mydas [Chijiiwa 2006]
- peptidoglycan + H2O -> ? (enzyme displays lytic activity against Micrococcus lysodeikticus, Staphylococcus aureus and Escherichia coli); Bufo gargarizans andrewsi [Zhao 2006]
- peptidoglycan + H2O -> ? (enzyme is active on extraction of the following bacteria (in order of decreasing activity): Micrococcus lysodeikticus, Salmonella typhimurium, Yersinia enterolitica, Pseudomonas aeruginosa and Escherichia coli); Gallus gallus [Nakimbugwe 2006a]
- peptidoglycan + H2O -> ? (enzyme is active on extraction of the following bacteria (in order of decreasing activity): Yersinia enterolitica, Escherichia coli, Micrococcus lysodeikticus, Salmonella typhimurium and Pseudomonas aeruginosa); Brassica oleracea [Nakimbugwe 2006a]
- peptidoglycan + H2O -> ? (enzyme is active on extraction of the following bacteria (in order of decreasing activity): Yersinia enterolitica, Escherichia coli, Pseudomonas aeruginosa, Salmonella typhimurium, Micrococcus lysodeikticus); Streptomyces globisporus [Nakimbugwe 2006a]
- peptidoglycan + H2O -> ? (enzyme is active on extraction of the following bacteria (in order of decreasing activity): Yersinia enterolitica, Pseudomonas aeruginosa, Escherichia coli, Salmonella typhimurium and Micrococcus lysodeikticus); Anser sp. [Nakimbugwe 2006a]
- peptidoglycan + H2O -> ? (enzyme is active on extraction of the following bacteria (in order of decreasing activity): Yersinia enterolitica, Salmonella typhimurium, Micrococcus lysodeikticus, Pseudomonas aeruginosa and Escherichia coli); Tequatrovirus T4 [Nakimbugwe 2006a]
- peptidoglycan + H2O -> ? (enzyme is active on extraction of the following bacteria (in order of decreasing activity): Yersinia enterolitica, Salmonella typhimurium, Pseudomonas aeruginosa, Escherichia coli and Micrococcus lysodeikticus); Lambdavirus lambda [Nakimbugwe 2006a]
- peptidoglycan + H2O -> ? (lyophilized cell wall of Micrococcus luteus); Anser sp., Struthio camelus, Rhea americana, Casuarius casuarius, Salmo salar [Pooart 2005, Kyomuhendo 2007]
- peptidoglycan + H2O -> ? (lysis of Micrococcus lysodeikticus cells); Gallus gallus [Xu 2004]
- peptidoglycan + H2O -> ? (lytic activity against Micrococcus lysodeikticus); Homo sapiens, Struthio camelus [Li 2007, Kawamura 2006]
- peptidoglycan + H2O -> ? (lytic activity against Micrococcus lysodeiktikus cells); Gallus gallus, Homo sapiens [Park 2006]
- peptidoglycan + H2O -> ? (murein hydrolase, highly specific towards cell walls of Clostridium perfringens strains, endolysin Ply3626 has an N-terminal N-acetylmuramoyl-L-alanine amidase domain and a unique C-terminal portion, which might be responsible for the specific lytic range of enzyme); Clostridium phage phi3626 [Zimmer 2002]
- peptidoglycan + H2O -> ? (the Streptococcus agalactiae bacteriophage B30 endolysin contains three domains: cysteine, histidine-dependent amidohydrolase/peptidase (CHAP), Acm glycosidase, and the SH3b cell wall binding domain. The Acm domain requires the SH3b domain for activity, while the CHAP domain is responsible for nearly all the cell lysis activity); Streptococcus phage B30 [Donovan 2006]
- peptidoglycan + H2O -> ? (the enzyme form SSTL A shows lytic activity against several species of bacteria, such as Micrococcus luteus and Vibrio cholerae, but shows only weak activity to Pseudomonas aeruginosa and lacks activity towards Aeromonas hydrophila); Pelodiscus sinensis [Thammasirirak 2006]
- peptidoglycan + H2O -> ? (the enzyme form SSTL B shows lytic activity against several species of bacteria, such as Micrococcus luteus and Vibrio cholerae, but shows only weak activity to Pseudomonas aeruginosa and lacks activity towards Aeromonas hydrophila); Pelodiscus sinensis [Thammasirirak 2006]
- peptidoglycan + H2O -> ? (the enzyme is active against both Xanthomonas and Stenotrophomonas maltophilia. Only a minor portion of the Escherichia coli cells is lysed. Cells of Micococcus lysodeikticus, Bacillus subtilis, Agrobacterium tumefaciens, and Psuedomonas fluorescens exhibit no signifiant lysis); Xanthomonas phage Xo411 [Lee 2006]
- peptidoglycan + H2O -> ? (the enzyme shows lytic activity against several species of bacteria, such as Micrococcus luteus and Vibrio cholerae, but shows only weak activity to Pseudomonas aeruginosa and lacks activity towards Aeromonas hydrophila); Chelonia mydas, Amyda cartilaginea [Thammasirirak 2006]
- peptidoglycan + H2O -> N-acetylaminosaccharides; Triticum aestivum, Oncorhynchus mykiss, Staphylococcus aureus [Audy 1988, Grinde 1988, Hawiger 1968]
- peptidoglycan + H2O -> N-acetylaminosaccharides (product: C3 and C6 muropeptides); Tequatrovirus T4 [Szewczyk 1981]
- peptidoglycan + H2O enzyme displays lytic activity against Lactococcus garvieae, Enterococcus sp., Vibrio vulnificus and Escherichia coli. The growth of Aeromonas hydrophila is inhibited only at a high concentration of 0.4 mg/ml. No growth inhibition of Streptococcus iniae and Aeromonas hydrophila; products: (not stated); Crassostrea virginica [Xue 2004]
- peptidoglycan + H2O lytic activity with cells of Gram-positive bacteria: Enterococcus faecalis, Bacillus subtilis, Listeria innocua, Staphylococcus aureus and Micrococcus lysodeikticus cells. No activity on Gram-negative bacteria. Pseudomonas aeruginosa, Escherichia coli 0157:H7 and Yersinia enterolytica become sensitive to lysozyme under high pressure. Salmonella typhimurium remains completely insensitive to lysozyme; products: (not stated); Gallus gallus [Nakimbugwe 2006b]
- peptidoglycan + H2O lytic activity with cells of Gram-positive bacteria: Enterococcus faecalis, Bacillus subtilis, Listeria innocua, Staphylococcus aureus and Micrococcus lysodeikticus cells. No activity on Gram-negative bacteria. Pseudomonas aeruginosa, Yersinia enterolytica and Escherichia coli 0157:H7 become sensitive to lysozyme under high pressure. Salmonella typhimurium and Shigella flexneri remain completely insensitive to lysozyme; products: (not stated); Brassica oleracea [Nakimbugwe 2006b]
- peptidoglycan + H2O lytic activity with cells of Gram-positive bacteria: Enterococcus faecalis, Bacillus subtilis, Listeria innocua, Staphylococcus aureus and Micrococcus lysodeikticus cells. No activity on Gram-negative bacteria. Pseudomonas aeruginosa, Yersinia enterolytica and Escherichia coli become sensitive to lysozyme under high pressure. Salmonella typhimurium and Shigella flexneri remain completely insensitive to lysozyme; products: (not stated); Streptomyces globisporus [Nakimbugwe 2006b]
- peptidoglycan + H2O lytic activity with cells of Gram-positive bacteria: Enterococcus faecalis, Bacillus subtilis, Listeria innocua, Staphylococcus aureus and Micrococcus lysodeikticus cells. No activity on Gram-negative bacteria. Pseudomonas aeruginosa, Yersinia enterolytica and Escherichia coli become sensitive to lysozyme under high pressure. Salmonella typhimurium remains completely insensitive to lysozyme; products: (not stated); Tequatrovirus T4 [Nakimbugwe 2006b]
- peptidoglycan + H2O lytic activity with cells of Gram-positive bacteria: Enterococcus faecalis, Bacillus subtilis, Listeria innocua, Staphylococcus aureus and Micrococcus lysodeikticus cells. No activity on Gram-negative bacteria. Pseudomonas aeruginosa, Yersinia enterolytica and Shigella flexneri become sensitive to lysozyme under high pressure, Salmonella typhimurium and E. coli 0157:H7 remain completely insensitive to lysozyme; products: (not stated); Anser sp. [Nakimbugwe 2006b]
- peptidoglycan + H2O lytic activity with cells of Gram-positive bacteria: Enterococcus faecalis, Bacillus subtilis, Listeria innocua, Staphylococcus aureus and Micrococcus lysodeikticus cells. No activity on Gram-negative bacteria. Pseudomonas aeruginosa, Yersinia enterolytica, Shigella flexneri and Escherichia coli become sensitive to lysozyme under high pressure. Salmonella typhimurium remains completely insensitive to lysozyme; products: (not stated); Lambdavirus lambda [Nakimbugwe 2006b]

Cofactors:
- no metal cofactor required; Triticum aestivum [Audy 1988]

Metals and ions:
- no increase in activity at high ionic strength; Meretrix lusoria [Kuwano 2013]
- Ag+ (activates); Staphylococcus aureus [Hawiger 1968]
- Ca2+ (34% activation at 5 mM, 150% activation at 10 mM, 280% at 5 mM of recombinant enzyme. 58% Inhibition at 10 mM, 97% at 50 mM of native enzyme, 66% inhibition at 20 mM, 97% at 50 mM of recombinant enzyme); Salmo salar [Myrnes 2013]
- Ca2+ (activates); Staphylococcus aureus [Hawiger 1968]
- Ca2+ (binding sites); Canis lupus familiaris, Homo sapiens, Equus caballus [Koshiba 1999, Kuroki 1998, Spencer 1999]
- Ca2+ (highest activity at 50 mM Ca2+); Schistocerca gregaria [Elmogy 2015]
- Ca2+ (required, strong temperature dependences of apparent affinities to Ca2+ due to low thermal stability of the apoform, the primary Mg2+ site of the enzyme is different from its Ca2+-binding site, Ca2+-binding sites are generally able to bind Mg2+., overview); Equus caballus [Permyakov 2010]
- Ca2+ binding sites; Homo sapiens [Kikuchi 1994]
- CaCl2 (activates at 2-5 mM); Ruditapes philippinarum [Kim 2012]
- CaCl2 activates, maximal activity at 0.035 M; Crassostrea virginica [Xue 2004]
- Co2+ (increases the formation of lysozyme dimers); Gallus gallus [Yaghoubi 2007]
- Cu2+ (0.01 mM, activity is enhanced to 128% of control); Bacillus sp. (in: Bacteria) [Yan 2008]
- Cu2+ (1.0 mM, activity is increased by 54%); Xanthomonas phage Xo411 [Lee 2006]
- Cu2+ (activates); Pseudomonas aeruginosa [Wang 1997]
- Mg2+ (highest activity at 50 mM Mg2+); Schistocerca gregaria [Elmogy 2015]
- Mg2+ (increases activity in phage T4 e lysozyme); Tequatrovirus T4 [Jensen 1972]
- Mg2+ (no effect: ghost lysozyme); Tequatrovirus T4 [Szewczyk 1981]
- Mg2+ (required, strong temperature dependences of apparent affinities to Mg2+ due to low thermal stability of the apoform and relatively high unfavorable enthalpies of Mg2+ association, the primary Mg2+ site of the enzyme is different from its Ca2+-binding site. The Ca2+/Mg2+ selectivity of Mg2+-site of EQL is below an order of magnitude. The enzyme exhibits a distinct Mg2+-specific site, probably arising as an adaptation to the extracellular environment, overview); Equus caballus [Permyakov 2010]
- MgCl2 (activates at 2-5 mM); Ruditapes philippinarum [Kim 2012]
- MgCl2 activates, maximal activity at 0.035 M; Crassostrea virginica [Xue 2004]
- Mn (the reaction of the covalent (Mn(CO)3(H2O)2)+lysozyme adduct with NiS4 and NiN2S2 complexes generates binuclear NiMn complexes); Gallus gallus [Razavet 2007]
- Na+ (activates the native enzyme 3.43fold at 50 mM, the recombinant enzyme 4.3fold at 100 mM, inhibition of native, not recombinant, enzyme at 200 mM); Salmo salar [Myrnes 2013]
- Na+ (activates, best at 75 mM); Homo sapiens [Huang 2011]
- NaCl (activates); Staphylococcus aureus [Hawiger 1968]
- NaCl (activates at 10-70 mM); Ruditapes philippinarum [Kim 2012]
- NaCl activity increases as the NaCl concentration is increased from 0 to 0.1 M and then decreases from its maximum activity at 0.1 M NaCl with further increase in NaCl concentrations; Crassostrea virginica [Xue 2004]
- Ni (the reaction of the covalent (Mn(CO)3(H2O)2)+lysozyme adduct with NiS4 and NiN2S2 complexes generates binuclear NiMn complexes); Gallus gallus [Razavet 2007]
- Zn2+ (0.01 mM, activity is enhanced to 135% of control); Bacillus sp. (in: Bacteria) [Yan 2008]

Activators (+):
- ionic liquids influence protein crystal morphology, size, polymorph, crystal quality, and modify solution properties, possible mechanisms, overview; Gallus gallus [Dang 2013]
- no activation by 2-mercaptoethanol; Thermus virus IN93 [Matsushita 2008]
- practically inactive in absence of Triton X-100, hydrolysis of murein catalysed only when in contact with lipophilic components; Tequatrovirus T4 [Szewczyk 1983]
- 1,3-dimethylimidazolium iodine (50% activation at 5%); Gallus gallus [Dang 2013]
- 1-butyl-3-methylimidazolium bromide (below 20% activation at 5%); Gallus gallus [Dang 2013]
- 1-butyl-3-methylimidazolium chloride (below 10% activation at 5%); Gallus gallus [Dang 2013]
- 1-butyl-3-methylimidazolium tetrafluoroborate (below 20% activation at 5%); Gallus gallus [Dang 2013]
- 4-hexylresorcinol (activates at low concentrations, up to 10-15 molcules of hexylresorcinol per protein globule, but inhibits at higher concentrations, at above 100 molecules of hexylresorcinol per protein globule the activity is abolished); Gallus gallus [Krupyanskii 2011]
- 5-methylresorcinol (interacts with the surface of lysozyme directly, not via water hydrogen bonds. This leads to a decrease in the denaturation temperature and an increase in the amplitude of equilibrium fluctuations, allowing it to be a powerful activator); Gallus gallus [Krupyanskii 2011]
- choline (the cell wall binding module is intrinsically unstable, and the ultimate folding and stabilization of the active, monomeric form of the enzyme relies on choline binding. Complex formation proceeds in a rather slow way, and all sites behave as equivalent. Coupling between choline binding and folding indicates a high conformational plasticity that could correlate with the unusual alternation of short and long choline-binding repeats present in this enzyme. It can contribute to regulate enzymic activity); Streptococcus pneumoniae [Monterroso 2008]
- Protein disulfide isomerase (enhances activity of the activity of renatured lysozyme); Gallus gallus [Nohara 2007]
- TRAP (i.e. target of RNAIII activating protein , membrane-associated protein from Staphylococcus aureus. TRAP can specifically bind lysozyme and lysostaphin through its C-terminus and enhance lysozymal activities in vitro); Gallus gallus [Yang 2008]

Inhibitors (-):
- Escherichia coli inhibitor of vertebrate lysozyme, Ivy, is not inhibitory; Salmo salar [Kyomuhendo 2008]
- as yet unknown lysozyme inhibitors may exist in some Gram-negative bacteria, including Salmonella typhimurium and Pseudomonas aeruginosa; Anser sp., Gallus gallus, Lambdavirus lambda, Streptomyces globisporus, Tequatrovirus T4 [Nakimbugwe 2006a]
- as yet unknown lysozyme inhibitors may exist in some Grame-negative bacteria, including Salmonella typhimurium and Pseudomonas aeruginosa; Brassica oleracea [Nakimbugwe 2006a]
- bacterial membrane proton motive force regulates the lytic activity of the secreted endolysin Lys44 from Oenococcus oeni phage fOg44. Cytoplasmic membrane voltage dissipation is necessary but not sufficient for the full sensitization of cells to Lys44; Oenococcus phage fOg44 [Nascimento 2008]
- design and construction, based on the protein structures of lambda lysozyme and the SH3 domain of human Crk, of a synthetic protein switch that controls the activity of lysozyme by sterically hindering its active cleft through the binding of SH3 to its CB1 peptide-binding partner, i.e. fusion proteins Venus-CB1-lysozyme, Venus-CB1-lysozyme-CB1, Venus-CB1 and His-nSH3C. Modelling of fusion protein designs with lysozyme and CB1, in the absence of SH3, the lysozyme-CB1 fusion protein functions normally. In the presence of SH3, the lysozyme activity is inhibited and with the addition of excess CB1 peptides to compete for SH3 binding, the lysozyme activity is restored; Homo sapiens [Pham 2012]
- interaction with gold nanorods slightly decrease the enzyme activity, most at 25 nM, less at 100 nM; Gallus gallus [Moghadam 2011]
- lysozyme and its derived peptides are able to bind biotin-labeled pUC19 plasmid DNA. The nonpeptide RAWVAWRNR, amino acids 107-115 of lysozyme, binds DNA with a KD value comparable to histones. Binding results in conformational changes; Homo sapiens [Lin 2009]
- no inhibition by c-type inhibitor Ivy; no inhibition by g-type inhibitor PliG; Salmo salar [Myrnes 2013]
- study on the inhibitory effect on the enzymatic activity of lysozyme of a number of peptides each containing about 10 amino acids and overlapping exhaustively the protein sequence. A small fraction of them are able to inhibit the biological activity of the protein with micromolar efficiency. The peptide displaying the same sequence of segment 91-100 of the protein, and essentially corresponding to the last three turns of helix C, is the most efficient. The inhibitory mechanism is nonconventional. Local elementary structures formed in the denatured state, drive the folding process and selected peptides compete with these structures in binding complementary regions of the protein, preventing the formation of the native state; Gallus gallus [Caldarini 2009]
- the enzyme shows resistance to proteolysis; Bos taurus [Barros 2013]
- the purified recombinant enzyme is resistant to pepsin and trypsin to some extent at 40°C; Bacillus licheniformis [Zhang 2014]
- (GlcNAc)2; Gallus gallus [Bernard 1990]
- (GlcNAc)3; Gallus gallus, Bos taurus, Ovis aries, Oryctolagus cuniculus [Bernard 1990, Ito 1993, Ito 1990]
- 2-mercaptoethanol; Pseudomonas aeruginosa [Wang 1997]
- 4-hexylresorcinol (activates at low concentrations, up to 10-15 molcules of hexylresorcinol per protein globule, but inhibits at higher concentrations, at above 100 molecules of hexylresorcinol per protein globule the activity is abolished); Gallus gallus [Krupyanskii 2011]
- 5-[(4,6-dichloro-1,3,5-triazin-2-yl)amino]-4-hydroxy-3-[(E)-phenyldiazenyl]naphthalene-2,7-disulfonate (i.e. brilliant red. Non-covalent interaction with formation of multiple complexes such as lysozyme(brilliant red)17 at pH 2.0, lysozyme(brilliant red)15 at pH 3.3, lysozyme(brilliant red)12 at pH 4.4. Two-step binding model, in which one or two brilliant red molecules enter the hydrophobic outer surface of lysozyme. Binding results in change of lysozyme conformation and in its inhibition); Gallus gallus [Chen 2009]
- Ag+ (0.01 mM, 7% inhibition); Bacillus sp. (in: Bacteria) [Yan 2008]
- Ag2+; Clostridium acetobutylicum [Croux 1992]
- AgNO3; Triticum aestivum [Audy 1988]
- alginate (inactivation of the wild-type enzyme at high concentrations); Homo sapiens [Gill 2011]
- Bacillus subtilis DNA (in presence of 0-50 mM NaCl); Gallus gallus [Wang 1991]
- c-type inhibitor Ivy (complete inhibition); Salmo salar [Myrnes 2013]
- Ca2+ (34% activation at 5 mM, 150% activation at 10 mM, 280% at 5 mM of recombinant enzyme. 58% Inhibition at 10 mM, 97% at 50 mM of native enzyme, 66% inhibition at 20 mM, 97% at 50 mM of recombinant enzyme; 87% inhibition at 5 mM, 93% at 10 mM); Salmo salar [Myrnes 2013]
- chitotetraose; Bos taurus, Cervidae, Ovis aries, Ruminantia [Dobson 1984]
- Co(NO3)2 (10 mM); Lactobacillus phage phigaY [Sugahara 2007]
- CoCl2 (1 mM); Xanthomonas phage Xo411 [Lee 2006]
- CoCl2 (10 mM); Lactobacillus phage phigaY [Sugahara 2007]
- CuSO4; Staphylococcus aureus [Hawiger 1968]
- CuSO4 (10 mM); Lactobacillus phage phigaY [Sugahara 2007]
- dithiothreitol; Pseudomonas aeruginosa [Wang 1997]
- DNA (DNA from herring sperm, in presence of 0-50 mM NaCl); Gallus gallus [Wang 1991]
- DNA (inactivation of the wild-type enzyme at high concentrations); Homo sapiens [Gill 2011]
- EDTA; Hirudo medicinalis [Kurdyumov 2015]
- EDTA (above 0.1 mM); Staphylococcus aureus [Hawiger 1968]
- EDTA (at 10 and 20 mM causes 15% and 43% reduction of the enzyme activity); Xanthomonas phage Xo411 [Lee 2006]
- F-actin (inhibition of the wild-type enzyme); Homo sapiens [Gill 2011]
- Fe3+; Clostridium acetobutylicum [Croux 1992]
- FeCl3 (1 mM); Xanthomonas phage Xo411 [Lee 2006]
- g-type inhibitor PliG (complete inhibition); Salmo salar [Myrnes 2013]
- glucosamine; Clostridium acetobutylicum [Croux 1992]
- glutathione; Pseudomonas aeruginosa [Wang 1997]
- glycol chitosan; Triticum aestivum [Audy 1988]
- Hewli; Gallus gallus, Homo sapiens, Meleagris gallopavo [Wang 1991]
- Hg2+; Clostridium acetobutylicum [Croux 1992]
- HgCl2; Triticum aestivum [Audy 1988]
- histamine; Triticum aestivum, Nephtys hombergii, Ficus sp. [Audy 1988, Perin 1973, Glazer 1969]
- Human serum albumin (the catalytic rate constant decreases tenfold when the albumin concentration increases, while the Michaelis constant remains almost constant in the albumin concentration range employed. Theoretical modeling of the structure of the human serum albumin-lysozyme complex shows that the Glu35 and Asp52 residues located in the active site of lysozyme are oriented toward the human serum albumin surface. This conformation will inactivate lysozyme molecules bound to human serum albumin, molecular dynamic calculations, overview); Gallus gallus [Calderon 2011]

References:
[Audy 1988] Audy, P.; Trudel, J.; Asselin, A. Purification and characterization of a lysozyme from wheat germ (1988), Plant Sci., 58, 43-50.
[Grinde 1988] Grinde, B.; Jolles, J.; Jolles, P. Purification and characterization of two lysozymes from rainbow trout (Salmo gairdneri) (1988), Eur. J. Biochem., 173, 269-273.
[Dobson 1984] Dobson, D.E.; Prager, E.M.; Wilson, A.C. Stomach lysozymes of ruminants. I. Distribution and catalytic properties (1984), J. Biol. Chem., 259, 11607-11616.
[Szewczyk 1983] Szewczyk, B.; Skorko, R. Purification and some properties of bacteriophage T4 particle-associated lysozyme (1983), Eur. J. Biochem., 133, 717-722.
[Szewczyk 1981] Szewczyk, B.; Skorko, R. Lysozyme activity of bacteriophage T4 ghosts (1981), Biochim. Biophys. Acta, 662, 131-137.
[Jensen 1972] Jensen, H.B.; Kleppe, K. Effect of ionic strength, pH, amines, and divalent cations on the lytic activity of T 4 lysozyme (1972), Eur. J. Biochem., 28, 116-122.
[Wang 1991] Wang, S.L.; Murao, S.; Arai, M. Inhibition of lysozyme activity by acidic polymers (1991), Agric. Biol. Chem., 55, 1401-1402.
[Perin 1973] Perin, J.P.; Jolles, P. The lysozyme of Nephthys hombergii (Annelid). II. Study of some enzymatic properties (1973), Mol. Cell. Biochem., 2, 189-195.
[Hawiger 1968] Hawiger, J. Purification and properties of lysozyme produced by Staphylococcus aureus (1968), J. Bacteriol., 95, 376-384.
[Glazer 1969] Glazer, A.N.; Barel, A.O.; Howard, J.B.; Brown, D.M. Isolation and characterization of fig lysozyme (1969), J. Biol. Chem., 244, 3583-3589.
[Bernard 1990] Bernard, M.; Canioni, P.; Cozzone, P.; Berthou, J.; Jolles, P. Effect of inhibitors on conformational changes in hen lysozyme around thermal transition point in solution and solid state (1990), Int. J. Protein Res., 36, 46-55.
[Ito 1993] Ito, Y.; Yamada, H.; Nakamura, M.; Yoshikawa, A.; Ueda, T.; Imoto, T. The primary structures and properties of non-stomach lysozymes of sheep and cow, and implication for functional divergence of lysozyme (1993), Eur. J. Biochem., 213, 649-658.
[Wang 1997] Wang, S.L.; Chang, W.T. Purification and characterization of two bifunctional chitinases/lysozymes extracellulary produced by Pseudomonas aeruginosa K-187 in a shrimp and crab shell powder medium (1997), Appl. Environ. Microbiol., 63, 380-386.
[Minic 1998] Minic, Z.; Brown, S.; De Kouchkovsky, Y.; Schultze, M.; Staehelin, C. Purification and characterization of a novel chitinase-lysozyme, of another chitinase, both hydrolysing Rhizobium meliloti Nod factors, and of a pathogenesis-related protein from Medicago sativa roots (1998), Biochem. J., 332, 329-335.
[Koshiba 1999] Koshiba, T.; Hayashi, T.; Miwako, I.; Kumagai, I.; Ikura, T.; Kawano, K.; Nitta, K.; Kuwajima, K. Expression of a synthetic gene encoding canine milk lysozyme in Escherichia coli and characterization of the expressed protein (1999), Protein Eng., 12, 429-435.
[Kuroki 1998] Kuroki, R.; Yutani, K. Structural and thermodynamic responses of mutations at a Ca2+ binding site engineered into human lysozyme (1998), J. Biol. Chem., 273, 34310-34315.
[Croux 1992] Croux, C.; Canard, B.; Goma, G.; Sucaille, P. Purification and characterization of an extracellular muramidase of Clostridium acetobutylicum ATCC 824 that acts on non-N-acetylated peptidoglycan (1992), Appl. Environ. Microbiol., 58, 1075-1081.
[Ito 1990] Ito, Y.; Yamada, H.; Nakamura, S.; Imoto, T. Purification, amino acid sequence, and some properties of rabbit kidney lysozyme (1990), J. Biochem., 107, 236-241.
[Spencer 1999] Spencer, A.; Morozow-Roche, L.; Noppe, W.; MacKenzie, D.A.; Jeenes, D.J.; Joniau, M.; Dobson, C.M.; Archer, D.B. Expression, purification, and characterization of the recombinant calcium-binding equine lysozyme secreted by the filamentous fungus Aspergillus niger: Comparisons with the production of hen and human lysozymes (1999), Protein Expr. Purif., 16, 171-180.
[Kikuchi 1994] Kikuchi, M.; Ikehara, M. From genesis to function of proteins: investigation of general principles by engineering human lysozyme (1994), Protein Eng., 7, 735-742.
[Zimmer 2002] Zimmer, M.; Vukov, N.; Scherer, S.; Loessner, M.J. The murein hydrolase of the bacteriophage phi3626 dual lysis system is active against all tested Clostridium perfringens strains (2002), Appl. Environ. Microbiol., 68, 5311-5317.
[Huard 2003] Huard, C.; Miranda, G.; Wessner, F.; Bolotin, A.; Hansen, J.; Foster, S.J.; Chapot-Chartier, M.P. Characterization of AcmB, an N-acetylglucosaminidase autolysin from Lactococcus lactis (2003), Microbiology, 149, 695-705.
[Xu 2004] Xu, X.; Kashima, O.; Saito, A.; Azakami, H.; Kato, A. Structural and functional properties of chicken lysozyme fused serine-rich heptapeptides at the C-terminus (2004), Biosci. Biotechnol. Biochem., 68, 1273-1278.
[Pooart 2005] Pooart, J.; Torikata, T.; Araki, T. Enzymatic properties of rhea lysozyme (2005), Biosci. Biotechnol. Biochem., 69, 103-112.
[Xue 2004] Xue, Q.; Schey, K.L.; Volety, A.K.; Chu, F.E.; La Peyre, J.F. Purification and characterization of lysozyme from plasma of the eastern oyster (Crassostrea irginica) (2004), Comp. Biochem. Physiol. B, 139B, 11-25.
[Zhao 2006] Zhao, Y.; Jin, Y.; Lee, W.H.; Zhang, Y. Purification of a lysozyme from skin secretions of Bufo andrewsi (2006), Comp. Biochem. Physiol. C, 142, 46-52.
[Nakimbugwe 2006a] Nakimbugwe, D.; Masschalck, B.; Deckers, D.; Callewaert, L.; Aertsen, A.; Michiels, C.W. Cell wall substrate specificity of six different lysozymes and lysozyme ihibitory activity of bacterial extracts (2006), FEMS Microbiol. Lett., 259, 41-46.
[Donovan 2006] Donovan, D.M.; Foster-Frey, J.; Dong, S.; Rousseau, G.M.; Moineau, S.; Pritchard, D.G. The cell lysis activity of the Streptococcus agalactiae bacteriophage B30 endolysin relies on the cysteine, histidine-dependent amidohydrolase/peptidase domain (2006), Appl. Environ. Microbiol., 72, 5108-5112.
[Park 2006] Park, W.K.; Chung, J.W.; Kim, Y.K.; Chung, S.C.; Kho, H.S. Influences of animal mucins on lysozyme activity in solution and on hydroxyapatite surfaces (2006), Arch. Oral Biol., 51, 861-869.
[Li 2007] Li, S.; Li, B.; Fei, Y.; Jiang, D.; Sheng, Y.; Sun, Y.; Zhang, J. Exon grafting yields a "two active-site" lysozyme (2007), Biochem. Biophys. Res. Commun., 358, 997-1001.
[Kyomuhendo 2007] Kyomuhendo, P.; Myrnes, B.; Nilsen, I.W. A cold-active salmon goose-type lysozyme with high heat tolerance (2007), Cell. Mol. Life Sci., 64, 2841-2847.
[Razavet 2007] Razavet, M.; Artero, V.; Cavazza, C.; Oudart, Y.; Lebrun, C.; Fontecilla-Camps, J.C.; Fontecave, M. Tricarbonylmanganese(I)-lysozyme complex: a structurally characterized organometallic protein (2007), Chem. Commun. (Camb. ), 27, 2805-2807.
[Thammasirirak 2006] Thammasirirak, S.; Ponkham, P.; Preecharram, S.; Khanchanuan, R.; Phonyothee, P.; Daduang, S.; Srisomsap, C.; Araki, T.; Svasti, J. Purification, characterization and comparison of reptile lysozymes (2006), Comp. Biochem. Physiol. C, 143, 209-217.
[Manas 2006] Manas, P.; Munoz, B.; Sanz, D.; Condon, S. Inactivation of lysozyme by ultrasonic waves under pressure at different temperatures (2006), Enzyme Microb. Technol., 39, 1177-1182.
[Miyauchi 2006] Miyauchi, K.; Matsumiya, M.; Mochizuki, A. Purification and characterization of lysozyme from purple washington clam Saxidomus purpuratus (2006), Fish. Sci., 72, 1300-1305.
[Miyauchi 2007] Miyauchi, K.; Tsubuku, N.; Matsumiya, M.; Mochizuki, A. Characterization of lysozymes from three shellfish (2007), Fish. Sci., 73, 1404-1406.
[Yan 2008] Yan, C.L.; Ding, B.X.; Lan, X.M.; Guo, S.B.; Xie, Y.Y.; Wang, C.B. The toxicity study on marine low-temperature lysozyme (2008), Food Chem. Toxicol., 46, 604-609.
[Sugahara 2007] Sugahara, K.; Yokoi, K.J.; Nakamura, Y.; Nishino, T.; Yamakawa, A.; Taketo, A.; Kodaira, K. Mutational and biochemical analyses of the endolysin Lys(gaY) encoded by the Lactobacillus gasseri JCM 1131T phage phi gaY (2007), Gene, 404, 41-52.
[Yaghoubi 2007] Yaghoubi, H.; Khajeh, K.; Hosseinkhani, S.; Ranjbar, B.; Naderi-Manesh, H. Application of zero-length cross-linking to form lysozyme, horseradish peroxidase and lysozyme-peroxidase dimers: Activity and stability (2007), Int. J. Biol. Macromol., 41, 624-630.
[Nakimbugwe 2006b] Nakimbugwe, D.; Masschalck, B.; Atanassova, M.; Zewdie-Bosuener, A.; Michiels, C.W. Comparison of bactericidal activity of six lysozymes at atmospheric pressure and under high hydrostatic pressure (2006), Int. J. Food Microbiol., 108, 355-363.
[Chhabra 2007] Chhabra, S.; Sachdeva, V.; Singh, S. Influence of end groups on in vitro release and biological activity of lysozyme from a phase-sensitive smart polymer-based in situ gel forming controlled release drug delivery system (2007), Int. J. Pharm., 342, 72-77.
[Nascimento 2008] Nascimento, J.G.; Guerreiro-Pereira, M.C.; Costa, S.F.; Sao-Jose, C.; Santos, M.A. Nisin-triggered activity of Lys44, the secreted endolysin from Oenococcus oeni phage fOg44 (2008), J. Bacteriol., 190, 457-461.
[Kawamura 2006] Kawamura, S.; Ohno, K.; Ohkuma, M.; Chijiiwa, Y.; Torikata, T. Experimental verification of the crucial roles of Glu73 in the catalytic activity and structural stability of goose type lysozyme (2006), J. Biochem., 140, 75-85.
[Nohara 2007] Nohara, D.; Hizikata, H.; Asami, O. Enhancement of the activity of renatured lysozyme by protein disulfide isomerase (2007), J. Biosci. Bioeng., 104, 235-237.
[Altintas 2007] Altintas, E.B.; Tuezmen, N.; Candan, N.; Denizli, A. Use of magnetic poly(glycidyl methacrylate) monosize beads for the purification of lysozyme in batch system (2007), J. Chromatogr. B, 853, 105-113.
[Tsuchiya 2007] Tsuchiya, Y.; Morioka, K.; Yoshida, K.; Shirai, J.; Kokuho, T.; Inumaru, S. Effect of N-terminal mutation of human lysozyme on enzymatic activity (2007), Nucleic Acids Symp. Ser., 51, 465-466.
[Lee 2006] Lee, C.N.; Lin, J.W.; Chow, T.Y.; Tseng, Y.H.; Weng, S.F. A novel lysozyme from Xanthomonas oryzae phage varphiXo411 active against Xanthomonas and Stenotrophomonas (2006), Protein Expr. Purif., 50, 229-237.
[Chijiiwa 2006] Chijiiwa, Y.; Kawamura, S.; Torikata, T.; Araki, T. Amino acid sequence and activity of green turtle (Chelonia mydas) lysozyme (2006), Protein J., 25, 336-344.
[Yang 2008] Yang, G.; Gao, Y.; Feng, J.; Huang, Y.; Li, S.; Liu, Y.; Liu, C.; Fan, M.; Shen, B.; Shao, N. C-terminus of TRAP in Staphylococcus can enhance the activity of lysozyme and lysostaphin (2008), Acta Biochim. Biophys. Sin., 40, 452-458.
[Chen 2009] Chen, F.F.; Tang, Y.N.; Wang, S.L.; Gao, H.W. Binding of brilliant red compound to lysozyme: insights into the enzyme toxicity of water-soluble aromatic chemicals (2009), Amino Acids, 36, 399-407.
[Lin 2009] Lin, K.C.; Wey, M.T.; Kan, L.S.; Shiuan, D. Characterization of the interactions of lysozyme with DNA by surface plasmon resonance and circular dichroism spectroscopy (2009), Appl. Biochem. Biotechnol., 158, 631-641.
[Matsushita 2008] Matsushita, I.; Yanase, H. A novel thermophilic lysozyme from bacteriophage phiIN93 (2008), Biochem. Biophys. Res. Commun., 377, 89-92.
[Xiong 2008] Xiong, R.; Chen, J.; Chen, J. Secreted expression of human lysozyme in the yeast Pichia pastoris under the direction of the signal peptide from human serum albumin (2008), Biotechnol. Appl. Biochem., 51, 129-134.
[Monterroso 2008] Monterroso, B.; Saiz, J.L.; Garcia, P.; Garcia, J.L.; Menendez, M. Insights into the structure-function relationships of pneumococcal cell wall lysozymes, LytC and Cpl-1 (2008), J. Biol. Chem., 283, 28618-28628.
[Kyomuhendo 2008] Kyomuhendo, P.; Nilsen, I.W.; Brandsdal, B.O.; Smalas, A.O. Structural evidence for lack of inhibition of fish goose-type lysozymes by a bacterial inhibitor of lysozyme (2008), J. Mol. Model., 14, 777-788.
[Caldarini 2009] Caldarini, M.; Vasile, F.; Provasi, D.; Longhi, R.; Tiana, G.; Broglia, R.A. Identification and characterization of folding inhibitors of hen egg lysozyme: an example of a new paradigm of drug design (2009), Proteins, 74, 390-399.
[Krupyanskii 2011] Krupyanskii, Y.; Knox, P.; Loiko, N.; Abdulnasirov, E.; Korotina, O.; Stepanov, S.; Zakharova, N.; Nikolaev, Y.; El-Registan, G.; Rubin, A. Influence of chemical chaperones on the properties of lysozyme and the reaction center protein from Rhodobacter sphaeroides (2011), Biofizika, 56, 8-23.
[Moghadam 2011] Moghadam, T.T.; Ranjbar, B.; Khajeh, K.; Etezad, S.M.; Khalifeh, K.; Ganjalikhany, M.R. Interaction of lysozyme with gold nanorods: conformation and activity investigations (2011), Int. J. Biol. Macromol., 49, 629-636.
[Huang 2011] Huang, P.; Li, W.S.; Xie, J.; Yang, X.M.; Jiang, D.K.; Jiang, S.; Yu, L. Characterization and expression of HLysG2, a basic goose-type lysozyme from the human eye and testis (2011), Mol. Immunol., 48, 524-531.
[Gill 2011] Gill, A.; Scanlon, T.C.; Osipovitch, D.C.; Madden, D.R.; Griswold, K.E. Crystal structure of a charge engineered human lysozyme having enhanced bactericidal activity (2011), PLoS ONE, 6, e16788.
[Calderon 2011] Calderon, C.; Abuin, E.; Lissi, E.; Montecinos, R. Effect of human serum albumin on the kinetics of 4-methylumbelliferyl-beta-D-N-N'-N'' triacetylchitotrioside hydrolysis catalyzed by hen egg white lysozyme (2011), Protein J., 30, 367-373.
[Permyakov 2010] Permyakov, S.; Khokhlova, T.; Uversky, V.; Permyakov, E. Analysis of Ca2+/Mg2+ selectivity in alpha-lactalbumin and Ca2+-binding lysozyme reveals a distinct Mg2+-specific site in lysozyme (2010), Proteins, 78, 2609-2624.
[Dang 2013] Dang, L.P.; Fang, W.Z.; Li, Y.; Wang, Q.; Xiao, H.Z.; Wang, Z.Z. Ionic liquid-induced structural and activity changes in hen egg white lysozyme (2013), Appl. Biochem. Biotechnol., 169, 290-300.
[Barros 2013] Barros, G.O.; Ballen, M.A.; Woodard, S.L.; Wilken, L.R.; White, S.G.; Damaj, M.B.; Mirkov, T.E.; Nikolov, Z.L. Recovery of bovine lysozyme from transgenic sugarcane stalks: extraction, membrane filtration, and purification (2013), Bioprocess Biosyst. Eng., 36, 1407-1416.
[Kuwano 2013] Kuwano, Y.; Yoneda, K.; Kawaguchi, Y.; Araki, N.; Araki, T. The complete amino acid sequence and enzymatic properties of an i-type lysozyme isolated from the common orient clam (Meretrix lusoria) (2013), Biosci. Biotechnol. Biochem., 77, 2269-2277.
[Myrnes 2013] Myrnes, B.; Seppola, M.; Johansen, A.; Overb?, K.; Callewaert, L.; Vanderkelen, L.; Michiels, C.W.; Nilsen, I.W. Enzyme characterisation and gene expression profiling of Atlantic salmon chicken- and goose-type lysozymes (2013), Dev. Comp. Immunol., 40, 11-19.
[Kim 2012] Kim, M.; Park, M.; Jeong, Y. Purification and characterization of lysozyme from filipino venus, Ruditapes philippinarum (2012), Food Sci. Biotechnol., 21, 1463-1468.
[Zhang 2014] Zhang, H.; Fu, G.; Zhang, D. Cloning, characterization, and production of a novel lysozyme by different expression hosts (2014), J. Microbiol. Biotechnol., 24, 1405-1412.
[Pham 2012] Pham, E.; Truong, K. Engineered regulation of lysozyme by the SH3-CB1 binding interaction (2012), Protein Eng. Des. Sel., 25, 307-311.
[Kurdyumov 2015] Kurdyumov, A.S.; Manuvera, V.A.; Baskova, I.P.; Lazarev, V.N. A comparison of the enzymatic properties of three recombinant isoforms of thrombolytic and antibacterial protein - Destabilase-Lysozyme from medicinal leech (2015), BMC Biochem., 16, 27 .
[Elmogy 2015] Elmogy, M.; Bassal, T.T.; Yousef, H.A.; Dorrah, M.A.; Mohamed, A.A.; Duvic, B. Isolation, characterization, kinetics, and enzymatic and nonenzymatic microbicidal activities of a novel c-type lysozyme from plasma of Schistocerca gregaria (Orthoptera Acrididae) (2015), J. Insect Sci., 15, 57 .
[Oliveira Silva 2015] Oliveira Silva, C.; Petersen, S.B.; Pinto Reis, C.; Rijo, P.; Molpeceres, J.; Vorum, H.; Neves-Petersen, M.T. Lysozyme photochemistry as a function of temperature. The protective effect of nanoparticles on lysozyme photostability (2015), PLoS ONE, 10, e0144454 .